ZHX1 (zinc fingers and homeoboxes 1)
Signalling relations curated in SPIKE. Organism: Homo sapiens.

Upstream: ATM regulates (effect not stated) ZHX1 by phosphorylation [Matsuoka 2007, PMID 17525332]
Upstream: MYC activates (+) ZHX1 by transcription regulation. MYC putative target genes [Zeller 2006, PMID 17093053]
Interacts with: NACA (IP) [PMID 16169070, 16713569]; ATXN1 (IP) [PMID 16713569]; WDR33 (IP) [PMID 16169070, 16713569]; TOLLIP (IP) [PMID 16713569]; BHLHE40 (IP) [PMID 16169070, 16713569]; CHD3 (IP) [PMID 15383276, 16713569]; SERPINB9 (IP) [PMID 16169070, 16713569]; RNF40 (Y2H); DYNLL1 (IP) [PMID 16169070, 16713569]; ZNF33B (IP) [PMID 15383276, 16713569]; MPHOSPH6 (IP) [PMID 16169070, 16713569]; UTP3 (Y2H) [PMID 16169070]; ZHX3 (IP) [PMID 16713569]; CSNK2A1 (IP) [PMID 16169070, 16713569]; LAMA4 (IP) [PMID 16169070, 16713569]; AKR1C3 (IP) [PMID 16169070, 16713569]; TNFRSF10C (IP) [PMID 16169070, 16713569]; LYAR (Y2H) [PMID 16169070]; TALDO1 (IP) [PMID 15383276, 16713569]; PRPF40A (IP) [PMID 15383276, 16713569]; DDX39B (IP) [PMID 16713569]; PIAS4 (IP) [PMID 15383276, 16713569]; NFYA (IP) [PMID 16713569]; DLST (IP) [PMID 16169070, 16713569]; SAT1 (IP) [PMID 16169070, 16713569]
Interacts with: BARD1 (IP) [PMID 15383276, 16713569]; PNP (IP) [PMID 16169070, 16713569]; PEX14 (IP) [PMID 16169070, 16713569]; HSPE1 (IP) [PMID 16169070, 16713569]; TP53 (IP) [PMID 16713569]; CREB1 (Y2H) [PMID 20936779]; TARDBP (IP) [PMID 16169070, 16713569]; PAFAH1B3 (IP) [PMID 16169070, 16713569]; IDH1 (IP) [PMID 16713569]; PSMD11 (IP) [PMID 16169070, 16713569]; TERF1 (IP) [PMID 16713569]; VIM (IP) [PMID 15383276, 16713569]; GNG11 (IP) [PMID 16169070, 16713569]; PIGC (IP) [PMID 16169070, 16713569]